Pargyline
Caenorhabditis elegans, Comparative Toxicogenomics Database, MeSH D010293

Effects on cell and tissue processes:
- Pargyline inhibits the reaction [GRK-2 gene mutant form results in decreased positive regulation of oviposition], in Neurons (PMID 28213524)
